4,5-Chrysenedicarboxylate (cpd19543) in ModelSEED biochemistry

formula C20H10O4, charge -2, mass 316.0; SMILES O=C([O-])c1cccc2ccc3c4ccccc4cc(C(=O)[O-])c3c12; InChIKey QBOGQZZZDOFBTQ-UHFFFAOYSA-L

KEGG C18277

Formed in:
- O2 + 4,5-Dihydroxybenzo[a]pyrene => 2 H+ + 4,5-Chrysenedicarboxylate (rxn16068, EC 1.13.11.-)
Consumed in:
- H+ + 4,5-Chrysenedicarboxylate <=> CO2 + 4-Chrysenecarboxylate (rxn16069, EC 4.1.1.-)
- H+ + 4,5-Chrysenedicarboxylate <=> CO2 + 5-Chrysenecarboxylate (rxn16070, EC 4.1.1.-)